Text mining of the figure suggests these Homo sapiens genes: ACTB, ACTA2, CDC25B, ACTA1, ATM, CHEK2, CDC25C, CHEK1, MAPK14, POLD1, NET1, RHOA, ACTG2, ACTC1, CDC25A, ROCK2, ACTG1, TP53, ROCK1, MAPK13, MAPK12, MAPK11

Caption: CdtB induced double strand breaks and activation of the ataxia-teleangiectasia mutated (ATM) signalling network. ATM is recruited and fully activated to the site of double-strand break (DSB) by the Mre11-Rad50-Nbs1 (MRN) complex. Adjacent to the site of damage, ATM phosphorylates the histone H2AX (γH2AX) which in turn promotes chromatin remodeling and ATM retention at the site of damage. ATM phosphorylates and activates the downstream effector checkpoint kinases 1 (CHK1) and 2 (CHK2). CHK1 activation induces the accumulation and stabilization of p53 which transcriptionally activates the target gene p21. CHK2 phosphorylates and inhibits the cell division cycle 25 (CDC25), leading to the downstream hyperphosphorylation and inactivation of the cyclin dependent cell division cycle 2 (CDC2) kinase. The checkpoints modulation, mediated by ATM, induces cell cycle arrest either in the G1 or G2 phases of the cell cycle to allow the DNA damage repair, alternatively, when the damage cannot be repaired, this response drives the cell to apoptosis or cellular senescence. The ATM signaling in the cytosol activates the Ras homolog gene family, member A (RhoA). This process results in the activation of the RhoA/Rho-associated, coiled-coil containing protein kinase 1 (ROCK) axis which modulates the organization of the actin cytoskeleton, and in the activation of the p38-mediated cell survival pathway.
Paper: Biofilm Producing Salmonella Typhi: Chronic Colonization and Development of Gallbladder Cancer. Enea Gino Di Domenico, et al. Int J Mol Sci. 2017 Sep;18(9):1887. PMC5618536, F2
Pathway figure: CdtB induced double strand breaks and activation of the ataxia-teleangiectasia mutated (ATM) signalling network
